Possible Homo sapiens genes, matched automatically to the figure's text: UNK, JUN, VDR

Caption: Proposed signaling pathway. Cocaine induces neuronal TNF-α expression, leading to the phosphorylation of JNK. p-JNK can, in turn, phosphorylate the well-characterized c-jun pathway, and potentially RXR-γ. RXR-γ is exported from the nucleus to the cytosol in response to phosphorylation and potentially subsequent post-translational modification such as ubiquitination. Following export, RXR-γ is degraded in the cytosol in a proteasome-dependent manner. In the absence of cellular stressors, RXR-γ is free to heterodimerize with nuclear receptor partners including RAR, TR, VDR, and PPAR. Ub; ubiquitin, P’some; proteasome.
Paper: Cocaine Induces Nuclear Export and Degradation of Neuronal Retinoid X Receptor-γ via a TNF-α/JNK-Mediated Mechanism. Jane Kovalevich, et al. J Neuroimmune Pharmacol. ;10(1):55-73. PMC4336643, FIGURE 8
Pathway figure: Proposed signaling pathway
